2'-hydroxyisoflavone reductase
EC 1.3.1.45
Class: Oxidoreductases > Acting on the CH-CH group of donors > With NAD+ or NADP+ as acceptor
Systematic name: vestitone:NADP+ oxidoreductase
Also called: NADPH:2'-hydroxyisoflavone oxidoreductase; isoflavone reductase; 2',7-dihydroxy-4',5'-methylenedioxyisoflavone reductase

## Reaction
vestitone + NADP+ = 2'-hydroxyformononetin + NADPH + H+

## Reactions in KEGG
2'-Hydroxybiochanin A + NADPH + H+ <=> Ferreirin + NADP+ (R06563)
2',7-Dihydroxy-4',5'-methylenedioxyisoflavone + NADPH + H+ <=> (+)-Sophorol + NADP+ (R07747)
2',7-Dihydroxy-4',5'-methylenedioxyisoflavone + NADPH + H+ <=> (-)-Sophorol + NADP+ (R07751)
2'-Hydroxyformononetin + NADPH + H+ <=> (-)-Vestitone + NADP+ (R06562)

## Substrates
vestitone; NADP+

## Products
2'-hydroxyformononetin; NADPH; H+

## Pathways
Isoflavonoid biosynthesis (map00943)
Metabolic pathways (map01100)
Biosynthesis of secondary metabolites (map01110)

## Comment
In the reverse reaction, a 2'-hydroxyisoflavone is reduced to an isoflavanone; 2'-hydroxypseudobaptigenin also acts. Involved in the biosynthesis of the pterocarpin phytoalexins medicarpin and maackiain.

## Orthologs
2'-hydroxyisoflavone reductase (IFR, K05281)

## History
EC 1.3.1.45 created 1990

## References
Tiemann K et al. Isolation of NADPH:isoflavone oxidoreductase, a new enzyme of pterocarpan biosynthesis in cell suspensions of Cicer arietinum. FEBS Lett 213:324-328 (1987)
